MYOD1 (Homo sapiens): relations recorded in PhosphoSitePlus

MYOD1 has its phosphorylation controlled by MAPK12 [PMID 20026657].